# OSBP
Organism: Homo sapiens
Source: UniProt family, family

Members (12):
OSBP, OSBP2, OSBPL10, OSBPL11, OSBPL1A, OSBPL2, OSBPL3, OSBPL5, OSBPL6, OSBPL7, OSBPL8, OSBPL9